Pathway figure: Mechanical Stretching-Induced Traumatic Brain Injury Is Mediated by the Formation of GSK-3Beta-Tau Complex to Impair Insulin Signaling Transduction
Paper: Mechanical Stretching-Induced Traumatic Brain Injury Is Mediated by the Formation of GSK-3β-Tau Complex to Impair Insulin Signaling Transduction. Pei-Wen Cheng, et al. Biomedicines. 2021 Nov;9(11):1650. PMC8615493, F6a
Candidate Homo sapiens genes, from OCR of the figure and alias matching: GRB2, XYLT2, SOS1, SOS2, MAP2K7, MAP2K1, MAP2K2, EPHB2, MAPK1, MAPK3, IRS1, PIK3CA, PIK3CB, PIK3CD, PIK3CG, PIK3R3, PIK3R4, PIK3R5, PIK3R6, PIK3R1, PIK3R2, AKT1, AKT2, AKT3, BDNF, BDNF-AS, MAPT

Caption: A schematic model suggesting the mechanistic details of the regulation of neurodegenerative diseases by GSK-3β. (A) Under normal conditions, the activated PI3K/Akt ERKs signaling pathway leads to the inactivation of GSK-3β, which suppresses the downstream phosphorylation of Tau and Aβ that results in positive regulation of cognitive signaling, such as BDNF and insulin. (B) Under pathological conditions, mechanical stretching increases GSK-3β activity, induces oxidative stress, and increases MMP. Upregulation of GSK-3β activity negatively regulates BDNF and insulin signaling and promotes phosphorylation events critical to the development of Aβ and Tau aggregation. (C) Tws119, an inhibitor of GSK-3β, improves pathological conditions by positively regulating BDNF and insulin signaling. Moreover, it reduces phosphorylation events critical to the development of Aβ and Tau aggregation. BDNF, brain-derived neurotrophic factor; MMP, mitochondrial membrane potential; and GSK-3, glycogen synthase kinase 3.
